alpha-1,6-mannosyltransferase complex, M-Pol II variant
Organism: Saccharomyces cerevisiae S288C
Complex Portal accession: CPX-1839
Also called: M-Pol II complex; Mannan polymerase II; Mannosyltransferase Complex M-Pol II

Role in the initiation and extension of an alpha -1,6-linked polymannose backbone as a first step in mannan synthesis, a branched polymer attached to the glycans of many of the proteins destined for the cell wall. May play the major role in the the extension of the mannan backbone after it is initiated by M-Pol I (CPX-1672).

Gene Ontology: cell wall mannoprotein biosynthetic process (GO:0000032); alpha-1,6-mannosyltransferase complex (GO:0000136); alpha-1,6-mannosyltransferase activity (GO:0000009)

Components:
1. ANP1 (Mannan polymerase II complex ANP1 subunit, UniProt P32629)
2. MNN9 (Mannan polymerase complexes subunit MNN9, UniProt P39107)
3. MNN11 (Probable alpha-1,6-mannosyltransferase MNN11, UniProt P46985)
4. HOC1 (Putative glycosyltransferase HOC1, UniProt P47124)
5. MNN10 (Probable alpha-1,6-mannosyltransferase MNN10, UniProt P50108)

Evidence: biological system reconstruction evidence based on inference from background scientific knowledge used in manual assertion (ECO:0005547)
References: PMID 10037752